Caption: Map of metabolic pathways involved in EGT synthesis by the mutated genes occurring in each fusion
Paper: Ganoderma Fusions with High Yield of Ergothioneine and Comparative Analysis of Its Genomics. Jiaqi Xie, et al. J Fungi (Basel). 2023 Nov;9(11). PMC10672712, F5
Pathway figure: Ganoderma Fusions with High Yield of Ergothioneine and Comparative Analysis of Its Genomics
